Omega-3 / omega-6 fatty acid synthesis
Mus musculus pathway, WikiPathways WP4350
Classified as: fatty acid elongation pathway; unsaturated fatty acid biosynthetic pathway; fatty acid omega degradation pathway; fatty acid metabolic pathway

This pathway is inspired by the Lipidmaps>Omega-3 and omega-6 fatty acids.
Omega-3 and omega-6 FAs (Fatty acids) are important fats obtained from diet, and are both polyunsaturated (indicating many double bonds in the lipid tail).The position of the double bond is given in the name of the lipid, for example 22:2(13Z,16Z) means a tail length of 22 carbons, with 2 double bond. One double bond is at the 13 Carbon, the second on the 16th.This number is counted from the tail end of the lipid chain (indicating that the example lipid is a 22 - 16 = omega-6 FA).

Interactions:
- Glycerophospholipids -> alpha-Linolenic acid (catalysed by (Pla2g5, Pla2g6, Pla2g4a, Pla2g4b))
- Glycerophospholipids -> Linoleic acid (catalysed by (Pla2g5, Pla2g6, Pla2g4a, Pla2g4b))
- Glycerophospholipids -> Arachidonic acid (catalysed by (Pla2g5, Pla2g6, Pla2g4a, Pla2g4b))
- alpha-Linolenic acid -> CoA(18:3(9Z,12Z,15Z)) (catalysed by (Acsl1, Acls3 (Acsl3), Acls4 (Acsl4)))
- CoA(18:3(9Z,12Z,15Z)) -> CoA(18:4(6Z,9Z,12Z,15Z)) (catalysed by Fads2)
- CoA(18:3(9Z,12Z,15Z)) -> CoA(20:3(11Z,14Z,17Z)) (dashed line; Multistep process (as indicated in original LipidMaps PW))
- CoA(18:4(6Z,9Z,12Z,15Z)) -> Stearidonic acid
- CoA(18:4(6Z,9Z,12Z,15Z)) -> CoA(20:4(8Z,11Z,14Z,17Z)) (catalysed by (Elovl2, Elovl5))
- CoA(20:4(8Z,11Z,14Z,17Z)) -> CoA(20:5) (catalysed by Fads1)
- CoA(20:4(8Z,11Z,14Z,17Z)) -> 20:4(8Z,11Z,14Z,17Z)
- CoA(20:5) -> 20:5(5Z,8Z,11Z,14Z,17Z) (catalysed by (Acot1, Acot2))
- CoA(20:5) -> CoA(22:5(7Z,10Z,13Z,16Z,19Z)) (catalysed by (Elovl2, Elovl5))
- CoA(22:5(7Z,10Z,13Z,16Z,19Z)) -> CoA(22:6) (dashed line; Multistep process (as indicated in original LipidMaps PW))
- CoA(22:5(7Z,10Z,13Z,16Z,19Z)) -> 22:5(7Z,10Z,13Z,16Z,19Z)
- CoA(22:5(7Z,10Z,13Z,16Z,19Z)) -> CoA(24:5(9Z,12Z,15Z,18Z,21Z)) (catalysed by (Elovl2, Elovl5))
- CoA(22:6) -> DHA
- CoA(24:5(9Z,12Z,15Z,18Z,21Z)) -> CoA(24:6) (catalysed by Fads2)
- CoA(24:5(9Z,12Z,15Z,18Z,21Z)) -> 24:5(9Z,12Z,15Z,18Z,21Z)
- CoA(24:6) -> CoA(22:6) (catalysed by (Acox1, Acox3))
- CoA(24:6) -> 24:6(6Z,9Z,12Z,15Z,18Z,21Z)
- CoA(20:3(11Z,14Z,17Z)) -> CoA(20:4(8Z,11Z,14Z,17Z)) (catalysed by Fads2)
- CoA(20:3(11Z,14Z,17Z)) -> 20:3(11Z,14Z,17Z)
- Linoleic acid -> CoA(18:2(9Z,12Z)) (catalysed by (Acsl1, Acsl3, Acsl4))
- CoA(18:2(9Z,12Z)) -> CoA(18:3(6Z,9Z,12Z)) (catalysed by Fads2)
- CoA(18:2(9Z,12Z)) -> CoA(20:2(11Z,14Z)) (catalysed by (Elovl2, Elovl5))
- CoA(18:3(6Z,9Z,12Z)) -> gamma-Linolenic acid (catalysed by (Acot1, Acot2))
- CoA(18:3(6Z,9Z,12Z)) -> CoA(20:3(8Z,11Z,14Z)) (catalysed by (Elovl2, Elovl5))
- CoA(20:3(8Z,11Z,14Z)) -> Arachidonoyl-CoA (catalysed by Fads1)
- CoA(20:3(8Z,11Z,14Z)) -> Bishomo-gamma-linolenic acid
- Arachidonoyl-CoA <-> Arachidonic acid
- Arachidonoyl-CoA -> CoA(22:4) (catalysed by (Elovl2, Elovl5))
- CoA(22:4) -> CoA(22:5(4Z,7Z,10Z,13Z,16Z)) (dashed line; Multistep process (as indicated in original LipidMaps PW))
- CoA(22:4) -> 22:4(7Z,10Z,13Z,16Z)
- CoA(22:4) -> CoA(24:4) (catalysed by (Elovl2, Elovl5))
- CoA(22:5(4Z,7Z,10Z,13Z,16Z)) -> 22:5(4Z,7Z,10Z,13Z,16Z)
- CoA(24:4) -> CoA(24:5(6Z,9Z,12Z,15Z,18Z)) (catalysed by Fads2)
- CoA(24:4) -> 24:4(9Z,12Z,15Z,18Z)
- CoA(24:5(6Z,9Z,12Z,15Z,18Z)) -> CoA(22:5(4Z,7Z,10Z,13Z,16Z)) (catalysed by (Acox1, Acox3))
- CoA(24:5(6Z,9Z,12Z,15Z,18Z)) -> 24:5(6Z,9Z,12Z,15Z,18Z)
- CoA(20:2(11Z,14Z)) -> 20:2(11Z,14Z)
- CoA(20:2(11Z,14Z)) -> CoA(22:2(13Z,16Z)) (catalysed by (Elovl2, Elovl5))
- CoA(22:2(13Z,16Z)) -> 22:2(13Z,16Z)
- From the diet -> Linoleic acid (dashed line)
- From the diet -> alpha-Linolenic acid (dashed line)

Genes and proteins (15): Fads2, Acsl1, Pla2g5, Pla2g6, Pla2g4a, Pla2g4b, Acsl3, Acsl4, Elovl2, Elovl5, Fads1, Acox1, Acox3, Acot1, Acot2

Metabolites: Glycerophospholipids, Arachidonic acid, Linoleic acid, CoA(18:2(9Z,12Z)), CoA(18:3(6Z,9Z,12Z)), CoA(20:2(11Z,14Z)), CoA(20:3(8Z,11Z,14Z)), Arachidonoyl-CoA, gamma-Linolenic acid, CoA(22:4), CoA(24:4), 20:2(11Z,14Z), Bishomo-gamma-linolenic acid, CoA(22:5(4Z,7Z,10Z,13Z,16Z)), alpha-Linolenic acid, CoA(18:3(9Z,12Z,15Z)), CoA(18:4(6Z,9Z,12Z,15Z)), CoA(20:4(8Z,11Z,14Z,17Z)), CoA(20:5), CoA(22:5(7Z,10Z,13Z,16Z,19Z)), CoA(22:6), CoA(24:5(9Z,12Z,15Z,18Z,21Z)), CoA(24:6), DHA, 24:6(6Z,9Z,12Z,15Z,18Z,21Z), 24:5(9Z,12Z,15Z,18Z,21Z), 22:5(7Z,10Z,13Z,16Z,19Z), 20:5(5Z,8Z,11Z,14Z,17Z), 20:4(8Z,11Z,14Z,17Z), Stearidonic acid, 22:5(4Z,7Z,10Z,13Z,16Z), 22:4(7Z,10Z,13Z,16Z), 24:4(9Z,12Z,15Z,18Z), CoA(22:2(13Z,16Z)), 22:2(13Z,16Z), CoA(20:3(11Z,14Z,17Z)), 20:3(11Z,14Z,17Z), CoA(24:5(6Z,9Z,12Z,15Z,18Z)), 24:5(6Z,9Z,12Z,15Z,18Z)

Notes on components:
- Arachidonoyl-CoA: aka CoA(20:4)
- 20:2(11Z,14Z): aka 11,14-eicosadienoic acid
- Stearidonic acid: aka 5,8,11,14,17-eicosapentaenoic acid
- 22:2(13Z,16Z): aka 13,16-docodadienoic acid
- 20:3(11Z,14Z,17Z): AKA 11,14,17-eicosatrienoic acid
References:
- Dennis EA et al. (2010) A mouse macrophage lipidome. J Biol Chem. PMID 20923771